Reaction: S-Adenosyl-L-methionine + Carnosine <-> S-Adenosyl-L-homocysteine + beta-Alanyl-N(pai)-methyl-L-histidine (SABIO-RK)

Gallus gallus: carnosine N-methyltransferase (EC 2.1.1.22), CARNMT1 (F1N9S8). Source: UPF0586 Protein C9orf41 Homolog Is Anserine-producing Methyltransferase (PMID 26001783).
  - Carnosine + S-Adenosyl-L-methionine => S-Adenosyl-L-homocysteine + beta-Alanyl-N(pai)-methyl-L-histidine; tissue breast muscle; recombinant; pH 7.5, 40 °C; kcat 0.002333 s^-1, Vmax 4.167e-08 ± 6.667e-10 mol s^-1 g^-1, concentration(S-Adenosyl-L-methionine) 1e-06 M, Km(Carnosine) 0.00659 ± 0.000321 M
  - Carnosine + S-Adenosyl-L-methionine => beta-Alanyl-N(pai)-methyl-L-histidine + S-Adenosyl-L-homocysteine; tissue breast muscle; recombinant; pH 7.5, 40 °C; Km(S-Adenosyl-L-methionine) 2.5e-05 ± 2e-06 M, Vmax 7.548e-07 ± 2.367e-08 mol s^-1 g^-1, kcat 0.04183 s^-1, concentration(Carnosine) 0.04 M
Homo sapiens: carnosine N-methyltransferase (EC 2.1.1.22), CARNMT1 (Q8N4J0). Source: UPF0586 Protein C9orf41 Homolog Is Anserine-producing Methyltransferase (PMID 26001783).
  - Carnosine + S-Adenosyl-L-methionine => beta-Alanyl-N(pai)-methyl-L-histidine + S-Adenosyl-L-homocysteine; recombinant; pH 7.5, 40 °C; kcat 0.0015 s^-1, Km(Carnosine) 0.004959 ± 0.000369 M, concentration(S-Adenosyl-L-methionine) 1e-06 M, Vmax 2.95e-08 ± 6.667e-10 mol s^-1 g^-1
  - S-Adenosyl-L-methionine + Carnosine => beta-Alanyl-N(pai)-methyl-L-histidine + S-Adenosyl-L-homocysteine; recombinant; pH 7.5, 40 °C; Km(S-Adenosyl-L-methionine) 5.3e-05 ± 7e-06 M, Vmax 1.179e-06 ± 7.417e-08 mol s^-1 g^-1, kcat 0.0595 s^-1, concentration(Carnosine) 0.04 M
Rattus norvegicus: carnosine N-methyltransferase (EC 2.1.1.22), Carnmt1 (Q5BJZ6). Source: UPF0586 Protein C9orf41 Homolog Is Anserine-producing Methyltransferase (PMID 26001783).
  - S-Adenosyl-L-methionine + Carnosine => S-Adenosyl-L-homocysteine + beta-Alanyl-N(pai)-methyl-L-histidine; tissue leg muscle; recombinant; pH 7.5, 40 °C; Km(S-Adenosyl-L-methionine) 4.2e-05 ± 6e-06 M, kcat 0.07817 s^-1, concentration(Carnosine) 0.04 M, Vmax 1.575e-06 ± 9.633e-08 mol s^-1 g^-1
  - S-Adenosyl-L-methionine + Carnosine => S-Adenosyl-L-homocysteine + beta-Alanyl-N(pai)-methyl-L-histidine; tissue leg muscle; recombinant; pH 7.5, 40 °C; Km(Carnosine) 0.003333 ± 0.000148 M, kcat 0.0025 s^-1, Vmax 4.883e-08 ± 6.667e-10 mol s^-1 g^-1, concentration(S-Adenosyl-L-methionine) 1e-06 M
Saccharomyces cerevisiae: carnosine N-methyltransferase (EC 2.1.1.22), YNL092W (P53934). Source: UPF0586 Protein C9orf41 Homolog Is Anserine-producing Methyltransferase (PMID 26001783).
  - Carnosine + S-Adenosyl-L-methionine => S-Adenosyl-L-homocysteine + beta-Alanyl-N(pai)-methyl-L-histidine; recombinant; pH 7.5, 30 °C; kcat 0.01233 s^-1, Km(S-Adenosyl-L-methionine) 2e-06 M, concentration(Carnosine) 0.04 M, Vmax 2.547e-07 ± 1.45e-08 M s^-1 g^-1
  - Carnosine + S-Adenosyl-L-methionine => S-Adenosyl-L-homocysteine + beta-Alanyl-N(pai)-methyl-L-histidine; recombinant; pH 7.5, 30 °C; concentration(S-Adenosyl-L-methionine) 1e-06 M, kcat 0.006333 s^-1, Km(Carnosine) 0.0215 ± 0.002428 M, Vmax 1.315e-07 ± 7.667e-09 mol s^-1 g^-1